# short-chain 2-methylacyl-CoA dehydrogenase
KEGG ortholog K11410
Symbol: acdH
EC: 1.3.8.5

## Reactions catalysed
* 2-Methylpropanoyl-CoA + Acceptor <=> 2-Methylprop-2-enoyl-CoA + Reduced acceptor (R02661)
* (S)-2-Methylbutanoyl-CoA + Acceptor <=> 2-Methylbut-2-enoyl-CoA + Reduced acceptor (R03172)

## Pathways
* Valine, leucine and isoleucine degradation (map00280)
* Metabolic pathways (map01100)
* Biosynthesis of secondary metabolites (map01110)

## Functional classification
* Enzymes > 1. Oxidoreductases > 1.3  Acting on the CH-CH group of donors > 1.3.8  With a flavin as acceptor > 1.3.8.5  short-chain 2-methylacyl-CoA dehydrogenase

## Genes in model organisms
* Mycobacterium tuberculosis H37Rv: fadE19

## References
* Zhang YX et al. Genes encoding acyl-CoA dehydrogenase (AcdH) homologues from Streptomyces coelicolor and Streptomyces avermitilis provide insights into the metabolism of small branched-chain fatty acids and macrolide antibiotic production. Microbiology 145 ( Pt 9):2323-34 (1999) doi:10.1099/00221287-145-9-2323
